Pathway figure: The fatty acid synthase II (FASII) and fatty acid elongation (ELO) pathways
Paper: Plasmodium DEH is ER-localized and crucial for oocyst mitotic division during malaria transmission. David S Guttery, et al. Life Sci Alliance. 2020 Dec;3(12):e202000879. PMC7652392, F1

Caption: The FASII pathway is localized to the apicoplast (green), whereby ketoacyl-acyl carrier protein is synthesized by condensation from CoA-activated precursors. The molecule is sequentially reduced, dehydrated and reduced to produce a fatty acyl chain. This cyclical process generates free fatty acids (FAs) as the final products. The FA elongation (ELO) pathway proceeds on the cytoplasmic face of the ER and catalyzes condensation a malonyl-CoA molecule with a fatty acyl-CoA derived from the FASII pathway. The products of ELO-A, ELO-B, and ELO-C are then cyclically reduced, dehydrated, and reduced by ketoacyl-CoA reductase (KCR), hydroxyacyl-CoA dehydratase (DEH), and enoyl-CoA reductase (ECR) to finally produce free FAs with two additional carbons with each cycle.
